A KEGG ortholog group

Functional classification
  KEGG Orthology (KO) > Brite Hierarchies > Protein families: genetic information processing > Ubiquitin system
  Ubiquitin system > Ubiquitin ligases (E3) > Single Ring-finger type E3 > Other single Ring-finger type E3

Name of this ortholog: E3 ubiquitin-protein ligase RNF11
KEGG ortholog K11980
Symbol: RNF11

Genes in model organisms
  Homo sapiens (human): RNF11
  Mus musculus (house mouse): Rnf11
  Drosophila melanogaster (fruit fly): Rnf11
  Caenorhabditis elegans (nematode): C01G6.4
  Rattus norvegicus (rat): Rnf11, Rnf11l2
  Danio rerio (zebrafish): rnf11b, rnf11a

References
  Li H and Seth A. An RNF11: Smurf2 complex mediates ubiquitination of the AMSH protein. Oncogene 23:1801-8 (2004) doi:10.1038/sj.onc.1207319
